Possible Homo sapiens genes, matched automatically to the figure's text: HPR, AGT

Caption: Glyoxylate generation and consumption. (A) Glyoxylate is generated from different precursor molecules and converted into stable metabolites for further utilization. The proteins involved are ureidoglycolate hydrolase (UGH), isocitrate lyase (ICL), glycolate oxidase (GO), malate synthase (MLS), glutamine:glyoxylate aminotransferase (GGAT). (B) In the glyoxylate cycle two acetyl-CoA are condensed to succinate and 2 CoA (not shown). The proteins involved are citrate synthase (CIT), aconitase (ACO), isocitrate lyase (ICL), malate synthase (MLS), malate dehydrogenase (MDH). (C) The generation and consumption of glyoxylate in the photorespiratory process. The stoichiometry of the reaction sequence to obtain three molecules of 3-phospho-glycerate from two oxygenation products of ribulose-1,5-bisphosphate is indicated by the numbers below the molecules (1×, 2×). The proteins involved are ribulose-bisphosphate-carboxylase-oxygenase (RuBisCO), phosphoglycolate phosphatase (PGLP), glycolate oxidase (GO), glutamine:glyoxylate aminotransferase (GGAT), glycine-decarboxylase (GlyDC), serine-hydroxymethyltransferase (SHMT), serine:glyoxylate aminotransferase (SGAT), hydroxypyruvate reductase (HPR), glycerate kinase (GLYK). (D) The reactions in the purine degradation pathway leading to glyoxylate. The proteins involved are urate oxidase (UO), allantoin synthase (HIU-hydrolase + OHCU decarboxylase) (AS), allantoinase (alantoin amidohydrolase) (AL), allantoate amidohydrolase (AAH), ureidoglycine aminohydrolase (UGlyAH), ureidoglycolate amidohydrolase (UAH).
Paper: Permeability of the peroxisomal membrane: lessons from the glyoxylate cycle. Markus Kunze, et al. Front Physiol. 2013;4:204. PMC3743077, F1
Pathway figure: Glyoxylate generation and consumption
